One subsystem of OptFlux repository model iLC915, a genome-scale metabolic model of Komagataella phaffii GS115: 44 reactions and 63 genes.

1. deoxythymidine triphosphate:DNA deoxynucleotidyltransferase
   dTTP_C10H17N2O14P3 ⇌ DNA + Diphosphate_P2H4O7  (mitochondria)

2. Deoxycytidine triphosphate:DNA deoxynucleotidyltransferase
   dCTP_C9H16N3O13P3 ⇌ DNA + Diphosphate_P2H4O7  (mitochondria)

3. CTP:RNA cytidylyltransferase (DNA-directed);
   CTP_C9H16N3O14P3 ⇌ Diphosphate_P2H4O7 + RNA  (mitochondria)
   Genes: (((((((PAS_chr1-4_0022 or PAS_chr1-4_0359) or PAS_chr2-2_0309) or PAS_chr2-2_0104) or PAS_chr3_0157) or PAS_chr3_0244) or PAS_chr3_0707) or PAS_chr4_0344) or PAS_chr4_0906

4. UTP:RNA uridylyltransferase
   UTP_C9H15N2O15P3 ⇌ Diphosphate_P2H4O7 + RNA  (mitochondria)
   Genes: (((((((PAS_chr1-4_0022 or PAS_chr1-4_0359) or PAS_chr2-2_0309) or PAS_chr2-2_0104) or PAS_chr3_0157) or PAS_chr3_0244) or PAS_chr3_0707) or PAS_chr4_0344) or PAS_chr4_0906

5. (S)-Dihydroorotate:oxygen oxidoreductase
   Oxygen_O2 + (S)-Dihydroorotate_C5H6N2O4 ⇌ H2O2_H2O2 + Orotate_C5H4N2O4  (mitochondria)
   Genes: PAS_chr2-2_0021

6. ATP:dCMP phosphotransferase
   dCMP_C9H14N3O7P + ATP_C10H16N5O13P3 ⇌ ADP_C10H15N5O10P2 + dCDP_C9H15N3O10P2  (cytoplasm)
   Genes: PAS_chr2-1_0543

7. ATP:dTMP phosphotransferase
   dTMP_C10H15N2O8P + ATP_C10H16N5O13P3 ⇌ ADP_C10H15N5O10P2 + dTDP_C10H16N2O11P2  (cytoplasm)
   Genes: PAS_chr3_0262

8. ATP:UDP phosphotransferase
   UDP_C9H14N2O12P2 + ATP_C10H16N5O13P3 ⇌ ADP_C10H15N5O10P2 + UTP_C9H15N2O15P3  (cytoplasm)
   Genes: PAS_chr2-2_0059

9. UTP:ammonia ligase (ADP-forming)
   UTP_C9H15N2O15P3 + NH3_NH3 + ATP_C10H16N5O13P3 → ADP_C10H15N5O10P2 + Orthophosphate_H3PO4 + CTP_C9H16N3O14P3  (cytoplasm)
   Genes: PAS_chr4_0994

10. ATP:CDP phosphotransferase
   CDP_C9H15N3O11P2 + ATP_C10H16N5O13P3 ⇌ ADP_C10H15N5O10P2 + CTP_C9H16N3O14P3  (cytoplasm)
   Genes: PAS_chr2-2_0059

11. ATP:dTDP phosphotransferase
   dTDP_C10H16N2O11P2 + ATP_C10H16N5O13P3 ⇌ ADP_C10H15N5O10P2 + dTTP_C10H17N2O14P3  (cytoplasm)
   Genes: PAS_chr2-2_0059

12. ATP:dCDP phosphotransferase
   dCDP_C9H15N3O10P2 + ATP_C10H16N5O13P3 ⇌ ADP_C10H15N5O10P2 + dCTP_C9H16N3O13P3  (cytoplasm)
   Genes: PAS_chr2-2_0059

13. ATP:UMP phosphotransferase
   UMP_C9H13N2O9P + ATP_C10H16N5O13P3 ⇌ UDP_C9H14N2O12P2 + ADP_C10H15N5O10P2  (cytoplasm)
   Genes: PAS_chr2-1_0543

14. 2'-Deoxyuridine 5'-diphosphate:oxidized-thioredoxin
   UDP_C9H14N2O12P2 + Thioredoxin_C10H14N4O4S2R4 → dUDP_C9H14N2O11P2 + H2O_H2O + Thioredoxin disulfide_C10H12N4O4S2R4  (cytoplasm)
   Genes: PAS_chr1-1_0282 and PAS_chr4_0197

15. NADPH:oxidized-thioredoxin oxidoreductase
   Thioredoxin_C10H14N4O4S2R4 + NADP+_C21H29N7O17P3 ⇌ Thioredoxin disulfide_C10H12N4O4S2R4 + NADPH_C21H30N7O17P3 + H+_H  (cytoplasm)
   Genes: PAS_chr2-2_0480

16. ATP:dUDP phosphotransferase
   dUDP_C9H14N2O11P2 + ATP_C10H16N5O13P3 → ADP_C10H15N5O10P2 + dUTP_C9H15N2O14P3  (cytoplasm)
   Genes: PAS_chr2-2_0059

17. ATP:CMP phosphotransferase
   CMP_C9H14N3O8P + ATP_C10H16N5O13P3 ⇌ ADP_C10H15N5O10P2 + CDP_C9H15N3O11P2  (cytoplasm)
   Genes: PAS_chr2-1_0543

18. 2'-Deoxycytidine diphosphate:oxidized-thioredoxin 2'-oxidoreductase
   CDP_C9H15N3O11P2 + Thioredoxin_C10H14N4O4S2R4 → H2O_H2O + dCDP_C9H15N3O10P2 + Thioredoxin disulfide_C10H12N4O4S2R4  (cytoplasm)
   Genes: PAS_chr1-1_0282 and PAS_chr4_0197

19. Cytidine-5'-monophosphate phosphohydrolase
   CMP_C9H14N3O8P + H2O_H2O → Cytidine_C9H13N3O5 + Orthophosphate_H3PO4  (cytoplasm)

20. Cytidine ribohydrolase
   Cytidine_C9H13N3O5 + H2O_H2O → Cytosine_C4H5N3O + D-Ribose_C5H10O5  (cytoplasm)

21. Cytosine aminohydrolase
   H2O_H2O + Cytosine_C4H5N3O → Uracil_C4H4N2O2 + NH3_NH3  (cytoplasm)
   Genes: PAS_chr2-1_0047

22. UMP:diphosphate phospho-alpha-D-ribosyltransferase
   Uracil_C4H4N2O2 + 5-Phospho-alpha-D-ribose 1-diphosphate_C5H13O14P3 ⇌ Diphosphate_P2H4O7 + UMP_C9H13N2O9P  (cytoplasm)
   Genes: PAS_chr1-1_0262

23. Deoxycytidine triphosphate:DNA deoxynucleotidyltransferase
   dCTP_C9H16N3O13P3 ⇌ Diphosphate_P2H4O7 + DNA  (cytoplasm)
   Genes: (((((((((((PAS_chr3_0765 and PAS_chr3_0703) and PAS_chr2-1_0868) and PAS_chr2-1_0163) and PAS_chr2-1_0100) and PAS_chr2-1_0697) and PAS_chr2-2_0349) and PAS_chr1-4_0703) and PAS_chr4_0229) and PAS_chr1-3_0083) or PAS_chr2-1_0395) or PAS_chr2-1_0500) or PAS_chr4_0323

24. deoxythymidine triphosphate:DNA deoxynucleotidyltransferase
   dTTP_C10H17N2O14P3 ⇌ Diphosphate_P2H4O7 + DNA  (cytoplasm)
   Genes: (((((((((((PAS_chr3_0765 and PAS_chr3_0703) and PAS_chr2-1_0868) and PAS_chr2-1_0163) and PAS_chr2-1_0100) and PAS_chr2-1_0697) and PAS_chr2-2_0349) and PAS_chr1-4_0703) and PAS_chr4_0229) and PAS_chr1-3_0083) or PAS_chr2-1_0395) or PAS_chr2-1_0500) or PAS_chr4_0323

25. CTP:RNA cytidylyltransferase (DNA-directed);
   CTP_C9H16N3O14P3 ⇌ Diphosphate_P2H4O7 + RNA  (cytoplasm)
   Genes: (((((((((((((((((((((((PAS_chr3_0942 and PAS_chr1-1_0259) and PAS_chr3_0568) and PAS_chr3_0651) and PAS_chr3_0574) and PAS_chr2-2_0431) and PAS_chr2-2_0387) and PAS_chr2-1_0125) and PAS_chr2-1_0554) and PAS_chr4_0826) and PAS_chr1-4_0324) and PAS_chr4_0925) and PAS_chr4_0697) and PAS_chr4_0302) and PAS_chr4_0239) and PAS_chr4_0735) or PAS_chr1-4_0359) or PAS_chr2-1_0223) or PAS_chr2-2_0309) or PAS_chr2-2_0104) or PAS_chr3_0157) or PAS_chr3_0244) or PAS_chr3_0707) or PAS_chr4_0344) or PAS_chr4_0906

26. UTP:RNA uridylyltransferase
   UTP_C9H15N2O15P3 ⇌ Diphosphate_P2H4O7 + RNA  (cytoplasm)
   Genes: ((((((((((((((((((((((((PAS_chr3_0942 and PAS_chr1-1_0259) and PAS_chr3_0568) and PAS_chr3_0651) and PAS_chr3_0574) and PAS_chr2-2_0431) and PAS_chr2-2_0387) and PAS_chr2-1_0125) and PAS_chr2-1_0554) and PAS_chr4_0826) and PAS_chr1-4_0324) and PAS_chr4_0925) and PAS_chr4_0697) and PAS_chr4_0302) and PAS_chr4_0239) and PAS_chr4_0735) or PAS_chr1-4_0359) or PAS_chr2-1_0223) or PAS_chr2-2_0434) or PAS_chr2-2_0309) or PAS_chr2-2_0104) or PAS_chr3_0157) or PAS_chr3_0244) or PAS_chr3_0707) or PAS_chr4_0344) or PAS_chr4_0906

27. Orotidine-5'-phosphate:diphosphate
   Diphosphate_P2H4O7 + Orotidine 5'-phosphate_C10H13N2O11P ⇌ 5-Phospho-alpha-D-ribose 1-diphosphate_C5H13O14P3 + Orotate_C5H4N2O4  (cytoplasm)
   Genes: PAS_chr3_1197

28. deoxyuridine:orthophosphate 2-deoxy-D-ribosyltransferase;
   Deoxyuridine_C9H12N2O5 + Orthophosphate_H3PO4 ⇌ 2-Deoxy-D-ribose 1-phosphate_C5H11O7P + Uracil_C4H4N2O2  (cytoplasm)
   Genes: PAS_chr1-1_0132

29. Cytidine aminohydrolase
   Cytidine_C9H13N3O5 + H2O_H2O → NH3_NH3 + Uridine_C9H12N2O6  (cytoplasm)
   Genes: PAS_chr3_0726

30. GTP:uridine 5'-phosphotransferase
   GTP_C10H16N5O14P3 + Uridine_C9H12N2O6 → GDP_C10H15N5O11P2 + UMP_C9H13N2O9P  (cytoplasm)
   Genes: PAS_chr2-1_0770

31. ATP:uridine 5'-phosphotransferase
   Uridine_C9H12N2O6 + ATP_C10H16N5O13P3 → ADP_C10H15N5O10P2 + UMP_C9H13N2O9P  (cytoplasm)
   Genes: PAS_chr2-1_0770

32. ATP:cytidine 5'-phosphotransferase
   Cytidine_C9H13N3O5 + ATP_C10H16N5O13P3 → CMP_C9H14N3O8P + ADP_C10H15N5O10P2  (cytoplasm)
   Genes: PAS_chr2-1_0770

33. GTP:cytidine 5'-phosphotransferase
   Cytidine_C9H13N3O5 + GTP_C10H16N5O14P3 → CMP_C9H14N3O8P + GDP_C10H15N5O11P2  (cytoplasm)
   Genes: PAS_chr2-1_0770

34. 2'-Deoxyuridine 5'-monophosphate phosphohydrolase
   dUMP_C9H13N2O8P + H2O_H2O → Deoxyuridine_C9H12N2O5 + Orthophosphate_H3PO4  (cytoplasm)

35. (S)-dihydroorotate amidohydrolase
   H2O_H2O + (S)-Dihydroorotate_C5H6N2O4 ⇌ N-Carbamoyl-L-aspartate_C5H8N2O5  (cytoplasm)
   Genes: PAS_chr2-1_0593

36. hydrogen-carbonate:L-glutamine amido-ligase (ADP-forming,
   H2O_H2O + L-Glutamine_C5H10N2O3 + CO2_CO2 + 2 ATP_C10H16N5O13P3 → 2 ADP_C10H15N5O10P2 + Carbamoyl phosphate_CH4NO5P + Orthophosphate_H3PO4 + L-Glutamate_C5H9NO4  (cytoplasm)
   Genes: PAS_chr3_0799 and PAS_chr4_0138

37. carbamoyl-phosphate:L-aspartate carbamoyltransferase
   Carbamoyl phosphate_CH4NO5P + L-Aspartate_C4H7NO4 → Orthophosphate_H3PO4 + N-Carbamoyl-L-aspartate_C5H8N2O5  (cytoplasm)
   Genes: PAS_chr2-2_0142

38. Uridine triphosphate pyrophosphohydrolase
   H2O_H2O + UTP_C9H15N2O15P3 → Diphosphate_P2H4O7 + UMP_C9H13N2O9P  (cytoplasm)
   Genes: PAS_chr3_1255

39. dUTP nucleotidohydrolase
   dUTP_C9H15N2O14P3 + H2O_H2O → dUMP_C9H13N2O8P + Diphosphate_P2H4O7  (cytoplasm)
   Genes: PAS_chr3_1255 or PAS_chr2-1_0478

40. ATP:dUMP phosphotransferase
   dUMP_C9H13N2O8P + ATP_C10H16N5O13P3 → ADP_C10H15N5O10P2 + dUDP_C9H14N2O11P2  (cytoplasm)
   Genes: PAS_chr3_0262

41. 5,10-Methylenetetrahydrofolate:dUMP C-methyltransferase
   dUMP_C9H13N2O8P + 5,10-Methylenetetrahydrofolate_C20H23N7O6 → dTMP_C10H15N2O8P + Dihydrofolate_C19H21N7O6  (cytoplasm)
   Genes: PAS_chr3_0996

42. UDP-glucose glucophosphohydrolase
   UDP-glucose_C15H24N2O17P2 + H2O_H2O → UMP_C9H13N2O9P + D-Glucose 1-phosphate_C6H13O9P  (cytoplasm)

43. dCMP aminohydrolase
   H2O_H2O + dCMP_C9H14N3O7P → dUMP_C9H13N2O8P + NH3_NH3  (cytoplasm)
   Genes: PAS_chr1-1_0163

44. orotidine-5'-phosphate carboxy-lyase (UMP-forming)
   Orotidine 5'-phosphate_C10H13N2O11P → CO2_CO2 + UMP_C9H13N2O9P  (cytoplasm)
   Genes: PAS_chr3_0381

Genes: PAS_chr1-1_0282, PAS_chr4_0197, PAS_chr2-1_0593, PAS_chr4_0994, PAS_chr2-1_0770, PAS_chr3_0799, PAS_chr4_0138, PAS_chr3_0262, PAS_chr3_0765, PAS_chr3_0703, PAS_chr2-1_0868, PAS_chr2-1_0163, PAS_chr2-1_0100, PAS_chr2-1_0697, PAS_chr2-2_0349, PAS_chr1-4_0703, PAS_chr4_0229, PAS_chr1-3_0083, PAS_chr2-1_0395, PAS_chr2-1_0500, PAS_chr4_0323, PAS_chr3_0942, PAS_chr1-1_0259, PAS_chr3_0568, PAS_chr3_0651, PAS_chr3_0574, PAS_chr2-2_0431, PAS_chr2-2_0387, PAS_chr2-1_0125, PAS_chr2-1_0554, PAS_chr4_0826, PAS_chr1-4_0324, PAS_chr4_0925, PAS_chr4_0697, PAS_chr4_0302, PAS_chr4_0239, PAS_chr4_0735, PAS_chr1-4_0359, PAS_chr2-1_0223, PAS_chr2-2_0309, PAS_chr2-2_0104, PAS_chr3_0157, PAS_chr3_0244, PAS_chr3_0707, PAS_chr4_0344, PAS_chr4_0906, PAS_chr1-4_0022, PAS_chr2-2_0434, PAS_chr2-2_0059, PAS_chr2-1_0543, PAS_chr2-2_0021, PAS_chr3_0381, PAS_chr3_1255, PAS_chr2-1_0478, PAS_chr2-1_0047, PAS_chr1-1_0163, PAS_chr3_0726, PAS_chr2-2_0480, PAS_chr1-1_0262, PAS_chr1-1_0132, PAS_chr3_1197, PAS_chr2-2_0142, PAS_chr3_0996

Subsystem: Pyrimidine metabolism